Organism: Homo sapiens
Source: CollecTRI2
Regulator class: candidate transcription cofactor
Content: signed links from curated resources and from text mining of abstracts (ExTRI2); counts in brackets are statements of an increase or a decrease

Activated targets (2):
- ESRRB (estrogen related receptor beta): ExTRI2; PMID 14651967
- LEP (leptin): ExTRI2; PMID 17971453

Repressed targets (1):
- EGFR (epidermal growth factor receptor): ExTRI2; PMID 32246943

Regulator: PNRC2 (proline rich nuclear receptor coactivator 2)
